SynGO synapse annotation of Mkln1
GO-CAM causal activity model. Organism: Mus musculus.
Rationale: Figure 1a-g: yeast two-hybrid show interaction between muskelin (MKLN1) and GABAARα1 (GABRA1), but not any other GABAAR. Muskelin-GABAARα1 interaction was further confirmed by various pulldowns in vitro and vivo. Figure 1h-j: "Coimmunostaining of hippocampal neurons, cultured for 12-14 days in vitro (DIV12-14) indicated colocalization of muskelin and GABAAR α1 puncta in somata and neurites. Merged puncta were either positive or negative for the presynaptic terminal marker SV2, demonstrating both synaptic and non-synaptic colocalization, respectively (Figure 1H-J)." Figure 1k-l: "Electron microscopy (EM) analysis of muskelin-specific immunoperoxidase signals confirmed this view. Muskelin was identified at post-, but not presynaptic sites, of many but not all symmetric (inhibitory) synapses (Figure 1K, L), as well as at individual nonsynaptic intracellular vesicles.". Experimental description: suppl. M&M: "Electron Microscopy - Preembedding immunohistochemistry: mice were anaesthetized and perfused with ..." antibody: guinea pig anti Muskelin (Tagnaouti et al., 2007, PMID:17474996)
Gene products: Mkln1

Annotated activities:
1. activity of Mkln1 [cell-based assay, cell-free assay, confocal microscopy, direct assay, electron microscopy, immunodetection assay, over expression analysis: PMID 21482357]
   occurs in: postsynaptic specialization membrane of symmetric synapse (part of GABA-ergic synapse (part of hippocampal formation)) [PMID 21482357]